One subsystem of iIS312_Epimastigote, a genome-scale metabolic model of Trypanosoma cruzi Dm28c: 23 reactions and 20 genes.

1. Glycerate kinase, EC 2.7.1.31
   ATP C10H12N5O13P3 + (R)-Glycerate <=> 3-Phospho-D-glycerate + ADP C10H12N5O10P2 + H+  (cytosol)
   Genes: TCDM_06036

2. Diacylglycerol kinase (L. major)
   0.01 1 2 Diacylglycerol L major + ATP C10H12N5O13P3 => ADP C10H12N5O10P2 + H+ + 0.01 Phosphatidate  (mitochondria)
   Genes: TCDM_03858 or TCDM_06500

3. Phosphatidate cytidylyltransferase (L. major)
   CTP + H+ + 0.01 Phosphatidate => 0.01 CDP diacylglycerol L major + Diphosphate  (mitochondria)
   Genes: TCDM_05799 or TCDM_11087

4. CDPdiacylglycerol:sn-glycerol-3-phosphate 3-phosphatidyltransferase
   0.01 CDP diacylglycerol L major + Glycerol 3-phosphate => CMP + H+ + 0.01 Phosphatidylglycerophosphate L major  (mitochondria)
   Genes: TCDM_07999

5. Phosphatidylglycerol phosphate phosphatase A (L. major), mitochondrial
   H2O + 0.01 Phosphatidylglycerophosphate L major => 0.01 Phosphatidylglycerol L major + Phosphate  (mitochondria)

6. Cardiolipin synthase (L. major), mitochondrial
   0.01 CDP diacylglycerol L major + 0.01 Phosphatidylglycerol L major => 0.01 Cardiolipin L major + CMP + H+  (mitochondria)
   Genes: TCDM_04741

7. Ethanolamine-phosphate cytidylyltransferase
   CTP + Ethanolamine phosphate + H+ => CDPethanolamine + Diphosphate  (mitochondria)
   Genes: TCDM_04398

8. Ethanolaminephosphotransferase (L. major)
   0.01 1 2 Diacylglycerol L major + CDPethanolamine => CMP + H+ + 0.01 Phosphatidylethanolamine  (mitochondria)
   Genes: TCDM_03477

9. Glycerol-3-phosphate acyltransferase (L. major)
   0.08 Alpha Linoyl CoA n C1839 12 15CoA + 0.08 Gamma Linoyl CoA n C1836 9 12CoA + Glycerol 3-phosphate + 0.29 Linoleoyl CoA n C1829 12CoA + 0.33 Oleoyl CoA n C1819CoA + 0.09 Palmitoyl-CoA (n-C16:0CoA) + 0.1 Stearyl CoA n C180CoA + 0.03 Tetradecanoyl-CoA (n-C14:0CoA) => 0.01 1 Acyl sn glycerol 3 phosphate L major + CoA  (mitochondria)
   Genes: TCDM_09951

10. 1-acylglycerol-3-phosphate O-acyltransferase (L. major)
   0.01 1 Acyl sn glycerol 3 phosphate L major + 0.08 Alpha Linoyl CoA n C1839 12 15CoA + 0.08 Gamma Linoyl CoA n C1836 9 12CoA + 0.29 Linoleoyl CoA n C1829 12CoA + 0.33 Oleoyl CoA n C1819CoA + 0.09 Palmitoyl-CoA (n-C16:0CoA) + 0.1 Stearyl CoA n C180CoA + 0.03 Tetradecanoyl-CoA (n-C14:0CoA) => CoA + 0.01 Phosphatidate  (mitochondria)
   Genes: TCDM_10920

11. Glycerol-3-phosphate acyltransferase (L. major)
   0.08 Alpha Linoyl CoA n C1839 12 15CoA + 0.08 Gamma Linoyl CoA n C1836 9 12CoA + Glycerol 3-phosphate + 0.29 Linoleoyl CoA n C1829 12CoA + 0.33 Oleoyl CoA n C1819CoA + 0.09 Palmitoyl-CoA (n-C16:0CoA) + 0.1 Stearyl CoA n C180CoA + 0.03 Tetradecanoyl-CoA (n-C14:0CoA) => 0.01 1 Acyl sn glycerol 3 phosphate L major + CoA  (cytosol)
   Genes: TCDM_09951

12. 1-acylglycerol-3-phosphate O-acyltransferase (L. major)
   0.01 1 Acyl sn glycerol 3 phosphate L major + 0.08 Alpha Linoyl CoA n C1839 12 15CoA + 0.08 Gamma Linoyl CoA n C1836 9 12CoA + 0.29 Linoleoyl CoA n C1829 12CoA + 0.33 Oleoyl CoA n C1819CoA + 0.09 Palmitoyl-CoA (n-C16:0CoA) + 0.1 Stearyl CoA n C180CoA + 0.03 Tetradecanoyl-CoA (n-C14:0CoA) => CoA + 0.01 Phosphatidate  (cytosol)
   Genes: TCDM_10920

13. Phosphatidate cytidylyltransferase (L. major)
   CTP + H+ + 0.01 Phosphatidate => 0.01 CDP diacylglycerol L major + Diphosphate  (cytosol)
   Genes: TCDM_05799 or TCDM_11087

14. Ethanolamine kinase
   ATP C10H12N5O13P3 + Ethanolamine => ADP C10H12N5O10P2 + Ethanolamine phosphate + H+  (cytosol)
   Genes: TCDM_08425

15. Ethanolamine-phosphate cytidylyltransferase
   CTP + Ethanolamine phosphate + H+ => CDPethanolamine + Diphosphate  (cytosol)
   Genes: TCDM_04398

16. Ethanolaminephosphotransferase (L. major)
   0.01 1 2 Diacylglycerol L major + CDPethanolamine => CMP + H+ + 0.01 Phosphatidylethanolamine  (cytosol)
   Genes: TCDM_03477

17. Phosphatidylserine decarboxylase (L. major)
   H+ + 0.01 Phosphatidylserine L major => CO2 + 0.01 Phosphatidylethanolamine  (mitochondria)
   Genes: TCDM_00004 or TCDM_00016

18. Acyl-CoA:glycerone-phosphate O-acyltransferase
   0.08 Alpha Linoyl CoA n C1839 12 15CoA + Dihydroxyacetone phosphate + 0.08 Gamma Linoyl CoA n C1836 9 12CoA + 0.29 Linoleoyl CoA n C1829 12CoA + 0.33 Oleoyl CoA n C1819CoA + 0.09 Palmitoyl-CoA (n-C16:0CoA) + 0.1 Stearyl CoA n C180CoA + 0.03 Tetradecanoyl-CoA (n-C14:0CoA) => 0.01 Glycerone phosphate L major + CoA  (peroxisome/glyoxysome)
   Genes: TCDM_03538

19. Choline kinase, EC 2.7.1.32
   ATP C10H12N5O13P3 + Choline => ADP C10H12N5O10P2 + Choline phosphate + H+  (cytosol)
   Genes: TCDM_04514

20. Phospholipid:1,2-diacyl-sn-glycerol O-acyltransferase
   0.01 1 2 Diacylglycerol L major + 0.08 Alpha Linoyl CoA n C1839 12 15CoA + 0.08 Gamma Linoyl CoA n C1836 9 12CoA + 0.29 Linoleoyl CoA n C1829 12CoA + 0.33 Oleoyl CoA n C1819CoA + 0.09 Palmitoyl-CoA (n-C16:0CoA) + 0.1 Stearyl CoA n C180CoA + 0.03 Tetradecanoyl-CoA (n-C14:0CoA) => CoA + 0.01 Triglyceride L major  (cytosol)
   Genes: TCDM_05768

21. Lipase
   H2O + 0.01 Triglyceride L major => 0.01 1 2 Diacylglycerol L major + 0.08 Alpha linolenic acid 183 + 0.08 Gamma linolenic acid 183 + H+ + 0.09 Hexadecanoate (n-C16:0) + 0.1 Octadecanoate (n-C18:0) + 0.33 Octadecenoate (n-C18:1) + 0.29 Octadecadienoate n C182 + 0.03 Tetradecanoate (n-C14:0)  (cytosol)
   Genes: TCDM_04300 or TCDM_10538

22. Lipase
   0.01 1 2 Diacylglycerol L major + H2O => 0.08 Alpha linolenic acid 183 + 0.08 Gamma linolenic acid 183 + H+ + 0.09 Hexadecanoate (n-C16:0) + 0.01 Monoacylglycerol L major + 0.1 Octadecanoate (n-C18:0) + 0.33 Octadecenoate (n-C18:1) + 0.29 Octadecadienoate n C182 + 0.03 Tetradecanoate (n-C14:0)  (cytosol)
   Genes: TCDM_04300 or TCDM_10538

23. Glycerol-ester acylhydrolase (monoacylglycerol lipase)
   H2O + 0.01 Monoacylglycerol L major => 0.08 Alpha linolenic acid 183 + 0.08 Gamma linolenic acid 183 + Glycerol + H+ + 0.09 Hexadecanoate (n-C16:0) + 0.1 Octadecanoate (n-C18:0) + 0.33 Octadecenoate (n-C18:1) + 0.29 Octadecadienoate n C182 + 0.03 Tetradecanoate (n-C14:0)  (cytosol)
   Genes: TCDM_04835

Genes: TCDM_05768, TCDM_04835, TCDM_04300, TCDM_10538, TCDM_06036, TCDM_03858, TCDM_06500, TCDM_04398, TCDM_09951, TCDM_08425, TCDM_00004, TCDM_00016, TCDM_10920, TCDM_03538, TCDM_05799, TCDM_11087, TCDM_04514, TCDM_07999, TCDM_03477, TCDM_04741

Subsystem: *Glycerophospholipid metabolism